SOD3 (Homo sapiens): relations recorded in Comparative Toxicogenomics Database
This database curates links between chemicals and genes. Its gene-to-gene pairs are inferred by rule, often only because both genes are linked to the same chemical, so the cited papers may not show a direct effect.

SOD3 changes the state of MAPK8 [PMID 25496033]; MAPK9 [PMID 25496033].
SOD3 has its expression controlled by APP; CFTR [PMID 33206642]; TGFB1 [PMID 30165855].
SOD3 is affected by (+)-catechin [PMID 35883890]; (-)-epigallocatechin 3-gallate [PMID 20706672]; 1-chloro-2,4-dinitrobenzene [PMID 20566472]; 17beta-estradiol [PMID 23027624, 24894866, 25130429, 28960787, 30165855]; 2,2',4,4'-Tetrabromodiphenyl ether [PMID 31675489]; 2,3,7,8-tetrachlorodibenzodioxine [PMID 15034205, 15667827, 21296121, 32109520, 33387578, 34747641]; 2,4-dibromophenyl 2,4,6-tribromophenyl ether [PMID 31675489]; 5-methyl-4-oxido-2-pyrazin-4-iumcarboxylic acid [PMID 25352640]; Arsenic Trioxide [PMID 29633893]; Bandrowski's base [PMID 20566472]; CGP 52608 [PMID 28238834]; GW 4064 [PMID 25496033]; GW 501516 [PMID 22886847]; L-ascorbic acid [PMID 23027624, 25130429]; Osajin [PMID 20706672]; Phosphorus [PMID 17715259]; Pomiferin [PMID 20706672]; Resveratrol [PMID 20610621, 20706672, 24894866, 25130429, 28960787]; Rosavin [PMID 20706672]; all-trans-retinoic acid [PMID 15498508]; alpha-hexylcinnamaldehyde [PMID 20566472]; aristolochic acid A [PMID 33212167]; arsenite(3-) [PMID 23974009]; benzo[a]pyrene [PMID 27901495]; bisphenol A [PMID 28273538, 31601247, 31675489].
SOD3 is affected by cadmium atom [PMID 35301059]; calcitriol [PMID 26485663]; chlorogenic acid [PMID 20706672]; cinnamyl alcohol [PMID 20566472]; cisplatin [PMID 21151649, 25450742]; decabromodiphenyl ether [PMID 31675489]; dioxygen [PMID 35883890]; disulfiram [PMID 20566472]; doxorubicin [PMID 29803840]; ellagic acid [PMID 12002526]; estrogen [PMID 12816884]; eugenol [PMID 20566472]; formaldehyde [PMID 28937961]; genistein [PMID 20706672]; isoeugenol [PMID 20566472]; methotrexate [PMID 21678067]; nickel sulfate [PMID 20566472]; ochratoxin A [PMID 17316727]; paraquat [PMID 12732627, 21688324, 22996356]; paricalcitol [PMID 17715259]; puerarin [PMID 20706672]; quercetin [PMID 22996356]; sunitinib [PMID 31533062]; tamibarotene [PMID 15498508]; triclosan [PMID 30510588].
SOD3 is affected by valproic acid [PMID 29154799]; zoledronic acid [PMID 24714768].
SOD3 is in a complex with NR1H4; RORA.